Coro2b (MGI:MGI:2444283)
Organism: Mus musculus, Homo sapiens
Type: Gene Ontology causal activity model

Annotated activities:
- Coro2b acts causally upstream of or within focal adhesion assembly [PMID 29162887]
- Coro2b acts causally upstream of or within positive regulation of establishment of protein localization (occurs in podocyte; occurs in focal adhesion; input CFL1) [PMID 29162887]
- Coro2b acts causally upstream of or within negative regulation of establishment of protein localization (occurs in podocyte; occurs in focal adhesion; input ITGB1) [PMID 29162887]
- Coro2b acts causally upstream of or within regulation of glomerular filtration (occurs in podocyte) [PMID 29162887]
- Coro2b acts causally upstream of or within negative regulation of cell-substrate adhesion (occurs in podocyte) [PMID 29162887]
- Coro2b acts causally upstream of or within regulation of actin cytoskeleton organization (occurs in podocyte) [PMID 29162887]
- Coro2b acts causally upstream of or within negative regulation of stress fiber assembly (occurs in podocyte) [PMID 29162887]
- Coro2b acts causally upstream of or within regulation of cellular response to stress (occurs in podocyte) [PMID 29162887]
- Coro2b has talin binding; occurs in podocyte [PMID 29162887]
- Coro2b has vinculin binding; occurs in podocyte [PMID 29162887]
Other statements:
- Coro2b (located in focal adhesion (part of podocyte)) [PMID 29162887]
- Coro2b (located in stress fiber (part of podocyte)) [PMID 29162887]